Text mining of the figure suggests these Homo sapiens genes: PINK1, FIS1, TBC1D15

Caption: (A) Schematic illustration of the intracellular trafficking dynamics of mitochondria-targeting nanoparticles. Copyright © 2015. Elsevier Ltd. Reproduced from Zhang Z, Zhou L, Zhou Y, et al. Mitophagy induced by nanoparticle-peptide conjugates enabling an alternative intracellular trafficking route. Biomaterials. 2015;65:56–65. (B) Schematic illustration of the PINK1/Parkin pathway. Dysfunctional mitochondria (yellow mitochondrion) fail to import and degrade PINK1, instead stabilizing it on the outer mitochondrial membrane. After PINK1 accumulation, PINK1 phosphorylates ubiquitin and Parkin to activate its E3 ligase activity. Once activated, parkin ubiquitinates substrates on the outer mitochondria for two divergent processes: autophagosome recruitment and the proteasomal degradation of ubiquitinated mitochondrial substrates. Fis1 is a receptor on the outer membrane that binds two proteins TBC1D15/TBC1D17 to govern the developing LC3 isolation membrane to generate the autophagosome around the damaged mitochondria. The autophagosome is then delivered to the lysosome for degradation. Copyright © 2015. Elsevier Ltd. Reproduced from Pickrell AM, Youle RJ. The roles of PINK1, parkin, and mitochondrial fidelity in Parkinson’s disease. Neuron. 2015;85(2):257–273.
Paper: Involvement of PINK1/parkin-mediated mitophagy in ZnO nanoparticle-induced toxicity in BV-2 cells. Limin Wei, et al. Int J Nanomedicine. 2017;12:1891-1903. PMC5352242, F1
Pathway figure: Schematic illustration of the intracellular trafficking dynamics of mitochondria-targeting nanoparticles
